EC 4.2.1.69: cyanamide hydratase

Reaction catalysed:
- urea = cyanamide + H2O
Class: Lyases (EC 4.-.-.-) > Carbon-oxygen lyases (EC 4.2.-.-) > Hydro-lyases (EC 4.2.1.-)
Rhea reactions: urea = cyanamide + H2O (RHEA:23056)
Cofactors recorded on its proteins: Zn(2+) (22), Co(2+) (1)

Swiss-Prot proteins (22 in 15 organisms):
- Albifimbria verrucaria (Myrothecium leaf spot and pod blight fungus) (Myrothecium verrucaria): CAH (P22143)
- Bos taurus (Bovine): CA1 (Q1LZA1), CA2 (P00921)
- Equus caballus (Horse): CA1 (P00917)
- Gallus gallus (Chicken): CA2 (P07630)
- Gorilla gorilla gorilla (Western lowland gorilla): CA1 (Q7M316)
- Homo sapiens (Human): CA1 (P00915), CA2 (P00918)
- Macaca mulatta (Rhesus macaque): CA1 (P00916)
- Macaca nemestrina (Pig-tailed macaque): CA1 (P35217)
- Monodelphis domestica (Gray short-tailed opossum): CA1 (Q8HY33)
- Mus musculus (Mouse): Ca1 (P13634), Ca2 (P00920)
- Oryctolagus cuniculus (Rabbit): CA1 (P07452), CA2 (P00919)
- Ovis aries (Sheep): CA1 (P48282), CA2 (P00922)
- Pan troglodytes (Chimpanzee): CA1 (Q7M317)
- Rattus norvegicus (Rat): Ca1 (B0BNN3), Ca2 (P27139)
- Saccharomyces cerevisiae (strain ATCC 204508 / S288c) (Baker's yeast): DDI2 (P0CH63), DDI3 (P0CH64)
